MNXR130763: reaction in the MetaNetX namespace

Reaction: Ser-Glu-Pro-Pro-NH2 + Succinyl-Arg-Arg-Tyr-Ile-Lys-Ala- = Succinyl-Arg-Arg-Tyr-Ile-Lys-Ala-Ser-Glu-Pro-Pro-NH2 + H2O
Not balanced or not checked.
Compounds:
- Ser-Glu-Pro-Pro-NH2 (MNXM163576; sabiorkM:26943)
- Succinyl-Arg-Arg-Tyr-Ile-Lys-Ala- (MNXM169155; sabiorkM:26944)
- Succinyl-Arg-Arg-Tyr-Ile-Lys-Ala-Ser-Glu-Pro-Pro-NH2 (MNXM169156; sabiorkM:26945)
- H2O (WATER; mnx:WATER), H2O, charge 0, SMILES [H]O[H]
EC numbers: 3.4.21

The same reaction in each source database:
- SABIO-RK 11749: H2O + Succinyl-Arg-Arg-Tyr-Ile-Lys-Ala-Ser-Glu-Pro-Pro-NH2 = Ser-Glu-Pro-Pro-NH2 + Succinyl-Arg-Arg-Tyr-Ile-Lys-Ala-
